Organism: Homo sapiens
Source: TCDB, family

Members (4):
YWHAE, YWHAG, YWHAQ, YWHAZ

Category: 14-3-3 protein (14-3-3)